PCNA-Dependent Long Patch Base Excision Repair

Organism: Homo sapiens
Source: Reactome R-HSA-5651801

Parent pathway: Resolution of AP sites via the multiple-nucleotide patch replacement pathway

Long-patch base excision repair (BER) can proceed through PCNA-dependent DNA strand displacement synthesis by replicative DNA polymerases - DNA polymerase delta complex (POLD) or DNA polymerase epsilon (POLE) complex. The PCNA-dependent branch of long-patch BER may occur in cells in the S phase of the cell cycle, when the replication complexes that contain PCNA, POLD or POLE, RPA and RFC are available. POLB incorporates the first nucleotide at the 3'-end of APEX1-generated single strand break (SSB), thus displacing the damaged AP (abasic) dideoxyribose phosphate residue at the 5'-end of SSB (5'ddRP). PCNA is recruited to BER sites by APEX1 and flap endonuclease FEN1, and loaded onto damaged DNA by RFC. POLD and POLE in complex with PCNA continue the displacement DNA strand synthesis. FEN1 cleaves the displaced DNA strand with the AP residue (5'ddRP), and DNA ligase I (LIG1) ligates the multiple nucleotide patch at the 3' end of the SSB with the FEN1-processed 5'-end of the SSB (Klungland and Lindahl 1997, Stucki et al. 1998, Dianov et al. 1999, Matsumoto et al. 1999, Podlutsky et al. 2001, Dianova et al. 2001, Ranalli et al. 2002).
Evidence (PubMed): 12200445, 10460157, 9214649, 9780000, 11601988, 11250913, 10559261

Steps in order:

Step 1. PCNA:POLD,POLE:RPA:RFC and FEN1 bind APEX1
PCNA-dependent long-patch base excision repair (BER) occurs during the S phase of the cell cycle when PCNA and associated DNA polymerases are available. PCNA is part of a large replicative complex that contains DNA polymerase delta or DNA polymerase epsilon, along with RPA and RFC complexes. When POLB (DNA polymerase beta) is unable to excise the oxidatively damaged AP residue (5'ddRP) at the APEX1-generated single strand break (SSB), PCNA and FEN1 are recruited to APEX1, where PCNA interacts with both APEX1 (Dianova et al. 2001) and FEN1 (Tom et al. 2000, Shibata and Nakamura 2002). PCNA-bound DNA polymerase delta complex (POLD) or DNA polymerase epsilon complex (POLE) displaces DNA polymerase beta (POLB) from the SSB (Klungland and Lindahl 1997).
FEN1 + POLB:APEX1:SSB(3'dNMP-displaced 5'ddRP)-dsDNA + Replication Complex → POLB + APEX1:FEN1:PCNA:POLD,POLE:RPA:RFC:SSB(3'dNMP-displaced 5'ddRP)-dsDNA
Location: nucleoplasm
Where:
  POLB:APEX1:SSB(3'dNMP-displaced 5'ddRP)-dsDNA = complex of POLB, APEX1, SSB(3'dNMP-displaced 5'ddRP)-dsDNA
  Replication Complex = complex of RPA heterotrimer, PCNA homotrimer, POLD,POLE, RFC Heteropentamer
  RPA heterotrimer = complex of RPA2, RPA1, RPA3
  PCNA homotrimer = complex of 3 PCNA
  POLD,POLE = any of DNA Polymerase delta tetramer, DNA polymerase epsilon
  DNA Polymerase delta tetramer = complex of POLD2, POLD4, POLD3, POLD1
  DNA polymerase epsilon = complex of POLE2, POLE4, POLE, POLE3
  RFC Heteropentamer = complex of RFC3, RFC1, RFC5, RFC2, RFC4
  APEX1:FEN1:PCNA:POLD,POLE:RPA:RFC:SSB(3'dNMP-displaced 5'ddRP)-dsDNA = complex of FEN1, APEX1, Replication Complex, SSB(3'dNMP-displaced 5'ddRP)-dsDNA
Evidence (PubMed): 9214649, 11601988, 11687589, 10744741
Follows, from another pathway: POLB incorporates the first 3' dNMP and displaces 5'ddRP at SSB site (in Resolution of AP sites via the multiple-nucleotide patch replacement pathway)
Followed by: step 2

Step 2. POLD,POLE-mediated DNA strand displacement synthesis
Polymerase delta complex (POLD) or polymerase epsilon complex (POLE) bound to PCNA-associated replication complex that also includes RPA and RFC complexes, catalyzes DNA strand displacement synthesis in a reaction facilitated by FEN1 and APEX1. POLD or POLE extend the 3' end of the single strand break (SSB) by adding up to 10 nucleotides. The 5' end of the SSB, which contains the oxidatively damaged AP (apurinic/apyrimidinic) dideoxyribose phosphate residue (5'ddRP) that could not be excised by POLB, is displaced as a flap structure by the joint action of FEN1 and POLD or POLE (Klungland and Lindahl 1997, Stucki et al. 1998, Dianov et al. 1999, Podlutsky et al. 2001, Ranalli et al. 2002).
10 dNTP + APEX1:FEN1:PCNA:POLD,POLE:RPA:RFC:SSB(3'dNMP-displaced 5'ddRP)-dsDNA → 10 PPi + APEX1:FEN1:PCNA:POLD,POLE:RPA:RFC:SSB(3'poly-dNMP-displaced 5'ddRP flap)-dsDNA
Location: nucleoplasm
Catalyst: APEX1:FEN1:PCNA:POLD,POLE:RPA:RFC:SSB(3'dNMP-displaced 5'ddRP)-dsDNA, DNA-directed DNA polymerase activity (active unit: POLD,POLE) (EC 2.7.7.7)
Where:
  dNTP = 2'-deoxyribonucleoside triphosphate
  APEX1:FEN1:PCNA:POLD,POLE:RPA:RFC:SSB(3'poly-dNMP-displaced 5'ddRP flap)-dsDNA = complex of FEN1, APEX1, Replication Complex, SSB(3'poly-dNMP-displaced 5'ddRP-FLAP)-dsDNA
Evidence (PubMed): 12200445, 10460157, 9214649, 9780000, 11250913
Followed by: step 3

Step 3. FEN1 bound to PCNA and APEX1 cleaves flap ssDNA
PCNA-bound FEN1 acts as a flap endonuclease to cleave the displaced single strand DNA (flap) containing the oxidatively damaged AP (apurinic/apyrimidinic) dideoxyribose residue (5'ddRP) that could not be excised by POLB. Interaction between FEN1 and PCNA or FEN1 and APE1 facilitate cleavage of flap structures (Klungland and Lindahl 1997, Matsumoto et al. 1999, Dianov et al. 1999).
APEX1:FEN1:PCNA:POLD,POLE:RPA:RFC:SSB(3'poly-dNMP-displaced 5'ddRP flap)-dsDNA → FEN1 + 5'ddRP-FLAP-ssDNA + APEX1:PCNA:POLD,POLE:RPA:RFC:SSB(3'poly-dNMP)-dsDNA
Location: nucleoplasm
Catalyst: APEX1:FEN1:PCNA:POLD,POLE:RPA:RFC:SSB(3'poly-dNMP-displaced 5'ddRP flap)-dsDNA, 5'-flap endonuclease activity (active unit: FEN1)
Where:
  APEX1:PCNA:POLD,POLE:RPA:RFC:SSB(3'poly-dNMP)-dsDNA = complex of APEX1, Replication Complex, SSB(3'poly-dNMP)-dsDNA
Evidence (PubMed): 10460157, 9214649, 10559261
Followed by: step 4

Step 4. LIG1 binds APEX1 and PCNA at SSB
LIG1 (DNA ligase I) is recruited to the long-patch base excision repair site through direct interaction with APEX1 (Ranalli et al. 2002), PCNA (Montecucco et al. 1998, Levin et al. 2000) and RFC (Vijayakumar et al. 2009). The binding of LIG1 to RFC is negatively regulated by LIG1 phosphorylation (Vijaykumar et al. 2009, Peng et al. 2012).
LIG1 + APEX1:PCNA:POLD,POLE:RPA:RFC:SSB(3'poly-dNMP)-dsDNA → LIG1:APEX1:PCNA:POLD,POLE:RPA:RFC:SSB:(3'poly-dNMP)-dsDNA
Location: nucleoplasm
Where:
  LIG1:APEX1:PCNA:POLD,POLE:RPA:RFC:SSB:(3'poly-dNMP)-dsDNA = complex of LIG1, APEX1:PCNA:POLD,POLE:RPA:RFC:SSB(3'poly-dNMP)-dsDNA
Evidence (PubMed): 22952233, 19223468, 10959839, 9649448
Followed by: step 5

Step 5. LIG1 bound to APEX1 and PCNA ligates SSB
LIG1 (DNA ligase 1) is recruited to the long-patch base excision repair site through its interaction with APEX1, PCNA and RFC. LIG1 ligates the 3' end of the single strand break (SSB), containing the newly synthesized multiple nucleotide repair patch, with the FEN1-processed 5' end of the SSB, thus completing the base excision repair (Klungland and Lindahl 1997, Tomkinson et al. 2001, Ranalli et al. 2002a). The catalytic activity of LIG1 is stimulated by the presence of PCNA-bound RPA (Ranalli et al. 2002b)
LIG1:APEX1:PCNA:POLD,POLE:RPA:RFC:SSB:(3'poly-dNMP)-dsDNA → LIG1:APEX1:PCNA:POLD,POLE:RPA:RFC:dsDNA
Location: nucleoplasm
Catalyst: LIG1:APEX1:PCNA:POLD,POLE:RPA:RFC:SSB:(3'poly-dNMP)-dsDNA, DNA ligase activity (active unit: LIG1) (EC 6.5.1)
Where:
  LIG1:APEX1:PCNA:POLD,POLE:RPA:RFC:dsDNA = complex of APEX1, LIG1, Replication Complex, Double Strand DNA
Evidence (PubMed): 12200445, 9214649, 11698410, 16464020
Followed by: step 6

Step 6. LIG1, APEX1 and PCNA:POLD,POLE:RPA:RFC dissociate from repaired DNA
After the PCNA-dependent long patch base excision (BER) is completed, PCNA, APEX1 and LIG1 dissociate from repaired DNA (Klungland and Lindahl 1997, Ranalli et al. 2002a, Ranalli et al. 2002b).
LIG1:APEX1:PCNA:POLD,POLE:RPA:RFC:dsDNA → APEX1 + LIG1 + Replication Complex + Double Strand DNA
Location: nucleoplasm
Evidence (PubMed): 12200445, 9214649, 11698410

Genes (21): APEX1, FEN1, LIG1, PCNA, POLB, POLD1, POLD2, POLD3, POLD4, POLE, POLE2, POLE3, POLE4, RFC1, RFC2, RFC3, RFC4, RFC5, RPA1, RPA2, RPA3